Class: catalytic receptor

Ligands:
Endogenous: growth hormone 1 [GH1] (agonist, non-selective; pKd 9.0; human; PMID 26713839)
Endogenous: growth hormone 2 [GH2] (agonist, non-selective; human)
Approved drug: somatrogon (agonist; pKd 7.9; monkey; PMID 26713839)
Approved drug: somatrogon (agonist; pKd 8.3; rat; PMID 26713839)
Approved drug: somatrogon (agonist; pKd 8.2; human; PMID 26713839)
Approved drug: pegvisomant (antagonist; human; PMID 10770982)

Target: Growth hormone receptor
Family: Prolactin receptor family
Genes: human GHR; mouse Ghr; rat Ghr